Possible Homo sapiens genes, matched automatically to the figure's text: GRIN2B, PRKACA, GRIN1, MAPK3, FYN, PRKACG, ITPR1, MAP2K1, MAPK1, PRKAR2B, PTPN5, PPP1R1B, MAP2K2, GRIN2D, PRKAR2A, RASGRF1, GRIN2C, PRKACB, PRKAR1A, GRIN3A, GRIN3B, GRIN2A, PRKAR1B

Caption: Cocaine, similarly to most drugs of abuse, produces long lasting brain changes, that relie on gene expression and new protein synthesis. These long-term neuronal adaptations take place in majority in DA-D1R expressing MSNs that belong to the direct pathway. The ERK pathway is central in this striatal plasticity, and detects a combination of glutamate and DA signals that are essential for long lasting modifications. Cocaine-induced ERK activation depends on complex cascade of phosphorylation events downstream D1-R. Importantly, the triggering event in ERK activation depends on a non-canonical signaling pathway that associates Fyn-induced phosphorylation of GluN2B and increases in calcium influx into D1-R MSNs. The duration and maintenance of ERK activation occurs via cAMP/PKA pathway. The cAMP/PKA pathway, downstream D1 receptors (left panel) triggers deactivation of phosphatases, PP1 on one hand via DARPP-32, and STEP on the other hand (). By controling the activity of the tyrosine kinase Fyn and the dual specificity protein kinase MEK, this signaling cascade intervenes in the state of phosphorylation of ERK downstream DA-D1R stimulation. However, we propose that triggering ERK activation depends on a “non-canonical signaling” pathway downstream D1-R (right panel). A cAMP-independent activation of Fyn produces tyrosine phosphorylation of GluB2B subunit of NMDA-Rs that in turn facilitates calcium influx (), and activation of the calcium-sensitive Ras-guanine releasing factor (Ras-GRF1) that activates the MEK/ERK pathway (). Upon cocaine stimulation ERK translocates to the nucleus where it controls epigenetic and genetic programs. Among the latter, the transcription factor Elk-1 is a component of the ternary complex factor, which binds to SRE (). ERK1/2 also phosphorylates the nuclear kinase MSK1which appears to play a prominent role in phosphorylation of histone H3 and cAMP-response element-binding (CREB) protein (). This leads to the expression of immediate-early genes, which are particularly sensitive to CREB (e.g., cFos) or ternary complex factor (e.g., Zif268 a.k.a. Egr-1). These two nuclear pathways downstream from ERK have distinct roles in long-term behavioral adaptations (see text). DA-GPCR and NMDAR, in particular D1R and GluN1, oligomerization has been documented in heterologous systems, hippocampal, and striatal tissues after cocaine exposure. The role of D1R-GluN1 interaction in ERK activation and downstream molecular events remains to be established.
Paper: Convergence of dopamine and glutamate signaling onto striatal ERK activation in response to drugs of abuse. Emma Cahill, et al. Front Pharmacol. 2013;4:172. PMC3884214, F1
Pathway figure: Cocaine, similarly to most drugs of abuse, produces long lasting brain changes, that relie on gene expression and new protein synthesis
